MNXR119928: glutamyl aminopeptidase

Reaction: S-trans-1-propenyl-L-cysteine (MNXM144979) + H(+) (MNXM1) + L-glutamate (MNXM741173) = N-gamma-Glutamyl-S-trans-(1-propenyl)cysteine (MNXM727839) + H2O (WATER)
Mass and charge balanced.
Compounds:
- S-trans-1-propenyl-L-cysteine (MNXM144979; metacycM:CPD-17436), C6H11NO2S, charge 0, SMILES C/C=C/SC[C@H]([NH3+])C(=O)[O-]
- H(+) (MNXM1; mnx:PROTON), H, charge 1, SMILES [H+]
- L-glutamate (MNXM741173; chebi:29985), C5H8NO4, charge -1, SMILES [NH3+][C@@H](CCC(=O)[O-])C(=O)[O-]
- N-gamma-Glutamyl-S-trans-(1-propenyl)cysteine (MNXM727839; chebi:174078), C11H18N2O5S, charge 0, SMILES C/C=C/SC[C@H](NC(=O)CC[C@H](N)C(=O)O)C(=O)O
- H2O (WATER; mnx:WATER), H2O, charge 0, SMILES [H]O[H]
EC numbers: 3.4.11.7 (glutamyl aminopeptidase)

The same reaction in each source database:
- MetaCyc RXN-16190: gamma-L-glutamyl-(S)-trans-1-propenyl-L-cysteine + H2O => L-glutamate + S-trans-1-propenyl-L-cysteine
- ModelSEED rxn41440: H2O + gamma-glutamyl cysteine peptide = L-Glutamate + S-trans-1-propenyl-L-cysteine
